Biosynthesis of DHA-derived sulfido conjugates

Organism: Homo sapiens
Source: Reactome R-HSA-9026395; GO: long-chain fatty acid biosynthetic process (GO:0042759)

The polyunsaturated fatty acid (PUFA) ω-3 docosahexaenoic acid (DHA) is a precursor for the production of novel sulfido-peptide conjugated mediators with structural similarity to the cysteinyl-leukotrienes and with novel biological properties. They are produced from specialised proresolving mediators (SPMs) in human macrophages and are termed protectin conjugates in tissue regeneration (PCTR), resolvin conjugates in tissue regeneration (RCTR), and maresin conjugates in tissue regeneration (MCTR) because they regulate mechanisms in inflammation resolution as well as tissue regeneration (Dalli et al. 2014, 2015, 2016, Serhan et al. 2017). Their biosynthesis is descibed in this section.
References, PMID: 25324525, 25713027, 27791009, 28802833

Part of: Biosynthesis of DHA-derived SPMs
Child pathways:
- Biosynthesis of maresin conjugates in tissue regeneration (MCTR)
- Biosynthesis of protectin and resolvin conjugates in tissue regeneration (PCTR and RCTR)

Steps:

Step 1: Sulfido conjugates translocate from cytosol to extracellular region
Reaction: sulfido conjugates [cytosol] -> sulfido conjugates [extracellular region]
To produce their pro-resolving effects, DHA-derived sulfido conjugates (MCTR1-3, PCTR1-3 and RCTR1-3) are released into the exudate of local inflammation sites (Dalli et al. 2015, 2016). The mechanism of translocation is unknown.
Where:
  sulfido conjugates = any of MCTR1, MCTR2, MCTR3, PCTR1, PCTR2, PCTR3, RCTR1, RCTR2, RCTR3
  MCTR1 = (13R)-S-glutathionyl-(14S)-hydroxy-(4Z,7Z,9E,11E,16Z,19Z)-docosahexaenoate(2-)
  MCTR2 = (13R)-glycinylcystein-S-yl-(14S)-hydroxy-(4Z,7Z,9E,11E,16Z,19Z)-docosahexaenoate(1-)
  MCTR3 = (13R)-S-cysteinyl-(14S)-hydroxy-(4Z,7Z,9E,11E,16Z,19Z)-docosahexaenoate(1-)
  PCTR1 = 16(S)-glutathionyl-17(R)-hydroxy-(4Z,7Z,10,12,14,19Z)-docosahexaenoate(2-)
  PCTR2 = 16(S)-glycinylcystein-S-yl-17(R)-hydroxy-(4Z,7Z,10,12,14,19Z)-docosahexaenoate(1-)
  PCTR3 = 16(S)-cystein-S-yl,17(R)-hydroxy-(4Z,7Z,10,12,14,19Z)-docosahexaenoate(1-)
  RCTR1 = (8S)-glutathionyl-(7R,17S)-dihydroxy-(4Z,9,11,13Z,15E,19Z)-docosahexaenoate(2-)
  RCTR2 = (8S)-glycinylcystein-S-yl-(7R,17S)-dihydroxy-(4Z,9,11,13Z,15E,19Z)-docosahexaenoate(1-)
  RCTR3 = (8S)-cystein-S-yl-(7R,17S)-dihydroxy-(4Z,9,11,13Z,15E,19Z)-docosahexaenoate(1-)
References, PMID: 25713027, 27791009
Follows, from another pathway: GSTM4 dimer transfers GSH to 13(S),14(S)-epoxy-DHA to form MCTR1 (in Biosynthesis of maresin conjugates in tissue regeneration (MCTR)); LTC4S trimer transfers GSH to 13(S),14(S)-epoxy-DHA to form MCTR1 (in Biosynthesis of maresin conjugates in tissue regeneration (MCTR)); GGT hydrolyses MCTR1 to MCTR2 (in Biosynthesis of maresin conjugates in tissue regeneration (MCTR)); DPEP hydrolyses MCTR2 to MCTR3 (in Biosynthesis of maresin conjugates in tissue regeneration (MCTR)); GGT transfers GSH to 16S,17S-epoxy-DHA to form PCTR1 (in Biosynthesis of protectin and resolvin conjugates in tissue regeneration (PCTR and RCTR)); GGT hydrolyses PCTR1 to PCTR2 (in Biosynthesis of protectin and resolvin conjugates in tissue regeneration (PCTR and RCTR)); GGT hydrolyses PCTR2 to PCTR3 (in Biosynthesis of protectin and resolvin conjugates in tissue regeneration (PCTR and RCTR)); LTC4S trimer transfers GSH to 7S(8)-epoxy-17(S)-HDHA to form RCTR1 (in Biosynthesis of protectin and resolvin conjugates in tissue regeneration (PCTR and RCTR)); GGT hydrolyses RCTR1 to RCTR2 (in Biosynthesis of protectin and resolvin conjugates in tissue regeneration (PCTR and RCTR)); GGT hydrolyses RCTR2 to RCTR3 (in Biosynthesis of protectin and resolvin conjugates in tissue regeneration (PCTR and RCTR))

Participating genes (sub-pathways included) (2): GSTM4, LTC4S